Organism: Pseudomonas aeruginosa (strain LESB58)

Member: Thymidylate synthase, gene thyA (PLES_03391), UniProt B7V2Q5, EC 2.1.1.45
  dUMP + (6R)-5,10-methylene-5,6,7,8-tetrahydrofolate = 7,8-dihydrofolate + dTMP [RHEA:12104]
  Location: Cytoplasm
  Evidence for the pathway: by sequence model

Pathway: dTTP biosynthesis (pyrimidine metabolism) in Pseudomonas aeruginosa (strain LESB58).
